Regulated operon: yvqIHGFEC
Organism: Bacillus subtilis 168
Source: DBTBS 4.1

Genes
Genes Synonyms Direction Genome position Function COG ID
yvqI liaI - 3397576..3397956

yvqI-BAC  
yvqH liaH - 3396872..3397549

 
yvqG liaG - 3395900..3396622

 
yvqF liaF - 3395141..3395866

x0243-BAC  
yvqE liaS - 3394062..3395144

 
yvqC liaR - 3393449..3394084

 

Operon evidence: Northern blot analysis (yvqIHGFEC: ~4 kb, yvqIH: 1.1 kb)
Reference: Mascher T, et al. (2003)
Comments: An antibiotics, bacitracin, induces both yvqIH and yvqIHGFEC operons in the wild type strain.

Promoters

Binding factor Regulation Location Absolute position Binding seq.(cis-element) Experimental evidence
AbrB Negative -50:+1 3398956..3399006 AATCAATCTCTGATTCGTTTTGCATATCTTCCAACTTGTATAAGATGAAGA Hamon MA, et al. (2004): AR RT-PCR
Jordan S, et al. (2007): FT,RG
SigA Promoter -50:+10 3398947..3399006 AATCAATCTCTGATTCGTTTTGCATATCTTCCAACTTGTATAAGATGAAGACAAGGAAAA Mascher T, et al. (2004): PE
YvqC Positive -80:-50 3399006..3399035 TGCGAGATACGACTCCGGTCTTATATAAAA Mascher T, et al. (2003): DB,HB
Mascher T, et al. (2004): DP (This result shows candidate region which has two direct repeats, ATGGG{TCCGGT}GCGAGATACGAC{TCCGGT}CTTAT, at -89:-56.)
Jordan S, et al. (2007): FT,RG

Terminator

Terminator sequence Absolute position Position from stop codon Free energy [kcal/mol] Downstream of
GCGGCAAATGAATAAGCGGAACGGGGAAGGATTTGCGGTCAAGTCCTTCCCTTCCGCACGTATCAATTCGCAAGCTTTTCCTTTATAATA
>>>>>>>>>>>>>>>>>>>>>>>>>>>>>>>>>>>    <<<<<<<<<<<<<<<<<<<<<<<<<<<<<<<<<<<<
3397786..3397860
-284..-210
-39.7
yvqI
CTCGTGAATTAGGCGGCTGCTATTTGTTTGCGCCTTT
           >>>    <<<
3394413..3394422
-360..-351
-5.2
yvqE
